Proteomic and Transcriptomic Analyses of Swine Pathogen Erysipelothrix rhusiopathiae Reveal Virulence Repertoire
Proteomic and Transcriptomic Analyses of Swine Pathogen Erysipelothrix rhusiopathiae Reveal Virulence Repertoire. Yufeng Li, et al. PLoS One. 2016;11(8):e0159462. PMC4968806, F4

. Pathway analysis of up- and down-regulated proteins associated with the TCA cycle.

Possible Homo sapiens genes, matched automatically to the figure's text: PTS
